Increase, Oxidative Stress leads to Increase, Lipid peroxidation
Key event relationship 3116, AOP-Wiki
Upstream event: Increase, Oxidative Stress
Downstream event: Increase, Lipid peroxidation

Taxa (evidence): humans (high), mammals (high), fish (high), crustaceans (high), green algae (high)
Life stages: All life stages (moderate)
Sex: Unspecific (moderate)

Part of:
- Increase in reactive oxygen species leading to growth inhibition via lipid peroxidation and decreased cell proliferation (AOP 326)
- Increase in reactive oxygen species leading to growth inhibition via lipid peroxidation and cell death (AOP 331)
- Essential element imbalance leads to reproductive failure via oxidative stress (AOP 521)
- ROS formation leading to growth inhibition modulated by the Keap1–Nrf2 antioxidant response (AOP 647)

Description:
This KER describes the relationship by which an increase in oxidative stress leads to an increase in lipid peroxidation. Oxidative stress represents a shift toward a pro-oxidant state in which reactive oxygen species, reactive nitrogen species, redox-active intermediates, or weakened antioxidant defenses exceed the buffering capacity of the biological system. Lipid peroxidation is a chain reaction in which oxidants abstract hydrogen atoms from susceptible lipids, particularly polyunsaturated fatty acids, producing lipid radicals, lipid peroxyl radicals, lipid hydroperoxides and secondary reactive aldehydes such as malondialdehyde (MDA) and 4-hydroxy-2-nonenal (4-HNE) (Halliwell and Gutteridge, 2015; Ayala et al., 2014; Yin et al., 2011).
The relationship is biologically plausible because increased oxidative pressure raises the probability of radical initiation and propagation in lipid-rich compartments, especially biological membranes. Once initiated, lipid peroxidation can propagate through neighboring lipids and can be amplified by transition metals, oxygen availability, membrane composition and reduced antioxidant protection. The downstream KE therefore reflects a measurable chemical and biological consequence of upstream oxidative stress rather than a separate stressor-specific mechanism. The KER is modular and can be reused wherever oxidative stress is followed by measurable increases in lipid oxidation products.

Evidence collection:
Evidence for this KER was assembled from the ROS-growth AOP network literature review and data-mining workflow, targeted searches of primary literature, and mechanistic reviews of lipid peroxidation chemistry. The evidence-collection process followed the AOP-Wiki KER template structure, including taxonomic applicability, life stage and sex applicability, KER description, evidence collection strategy, evidence supporting the KER, modulating factors, quantitative understanding, domain of applicability and references.
The literature screening strategy focused on studies that measured oxidative stress and lipid peroxidation in the same biological system, or that provided strong mechanistic support for the transition from oxidative stress to lipid peroxidation. Search concepts included oxidative stress, lipid peroxidation, MDA, TBARS, 4-HNE, lipid hydroperoxides, antioxidant enzymes, glutathione, ROS, paraquat, copper, cadmium, thiram, hydrogen peroxide, hypoxia-reoxygenation, Daphnia, algae, fish, bivalves, and mammalian cells. Records were prioritized when they reported exposure concentration or dose, time of exposure, biological system, endpoints measured, and evidence relevant to dose-response or temporal concordance.
The final evidence set includes mechanistic reviews on lipid peroxidation chemistry and empirical studies from algae, Daphnia, fish, marine bivalves, mammalian cells and whole-organism models. Studies were extracted into the ROS-growth concordance table where they provided information on oxidative stress and lipid peroxidation endpoints. Greater weight was given to studies with paired measurement of upstream oxidative stress markers and downstream lipid peroxidation endpoints in the same exposure design.

Biological plausibility:
Biological plausibility of this KER is high. The mechanistic basis is well established in chemistry and biology: oxidative stress increases reactive species capable of initiating lipid radical formation, and lipid radicals propagate chain reactions that generate lipid hydroperoxides and reactive aldehydes (Halliwell and Gutteridge, 2015; Ayala et al., 2014; Yin et al., 2011). Polyunsaturated fatty acids are particularly susceptible because bis-allylic hydrogens are readily abstracted, making membrane lipid composition a major determinant of sensitivity. Endogenous antioxidant systems, including glutathione peroxidases, peroxiredoxins, vitamin E, glutathione and other radical-scavenging systems, normally limit lipid peroxidation. When oxidative stress overwhelms these defenses, lipid peroxidation increases.
The structural and functional relationship between the two KEs is direct: the upstream KE increases the chemical conditions that initiate and propagate the downstream lipid oxidation process. This relationship is broadly accepted across toxicology, cell biology, physiology and environmental stress biology.

Empirical evidence:
Biological system | Stressor / condition | Evidence supporting the KER | Concordance interpretation | Reference
Chlorella vulgaris | Paraquat, 24 h | Paraquat increased ROS and induced antioxidant enzymes; ROS and oxidative stress responses were observed at concentrations that support a pro-oxidant state leading to downstream oxidative damage. | Supports upstream oxidative-stress induction by a redox-cycling herbicide and provides context for lipid-damage progression in algae. | Qian et al. (2009).
Scenedesmus vacuolatus and Chlorella kessleri | Copper sulfate, 7 d | SOD/CAT induction occurred with increased MDA/TBARS, with MDA elevated at similar or higher concentrations than antioxidant-response markers. | Supports dose concordance between oxidative stress biomarkers and lipid peroxidation in freshwater green microalgae. | Knauert and Knauer (2008).
Chlamydomonas reinhardtii | Paraquat, 48 h | Significant TBARS/MDA increase occurred at >=0.5 uM paraquat, with associated mitochondrial depolarization at similar concentrations. | Supports oxidative-stress-driven lipid peroxidation following exposure to a superoxide-generating herbicide. | Esperanza et al. (2015).
Daphnia magna | Paraquat, 48 h | ROS induction was observed at lower concentrations, followed by antioxidant enzyme induction and TBARS responses at higher concentrations. | Supports expected dose sequence: ROS/oxidative stress precedes or coincides with lipid peroxidation. | Barata et al. (2005).
Daphnia magna | Thiram, 48 h | GSH depletion and increased MDA/TBARS were observed after thiram exposure. | Supports empirical linkage between redox imbalance and lipid peroxidation in a freshwater crustacean. | Belaid and Sbartai (2021).
Daphnia magna | High-PUFA diet, chronic | High-PUFA diet increased TBARS and reduced mitochondrial membrane potential. | Supports the role of lipid composition as a modulator and provides evidence that increased lipid susceptibility enhances peroxidation and downstream mitochondrial effects. | Moore et al. (2023).
Danio rerio | Dimethyl phthalate, 24-96 h | Antioxidant enzyme changes and MDA increases were observed after exposure. | Supports concordance between oxidative-stress biomarkers and lipid peroxidation in fish. | Cong et al. (2020).
Ruditapes philippinarum and Mytilus galloprovincialis | Hydrogen peroxide, 21 d or 48 h | Antioxidant enzyme activation was observed at lower concentrations than lipid peroxidation in digestive gland. | Supports dose concordance between direct oxidant exposure, oxidative-stress response and lipid peroxidation in bivalves. | Alam et al. (2022).
Marine bivalves | Chlorothalonil, 96 h | Antioxidant enzyme induction and MDA/TBARS increases occurred in bivalve tissues. | Supports oxidative stress and lipid peroxidation after antifoulant exposure. | Haque et al. (2019).
Human promyelocytic leukemia cells | Continuous H2O2 generation, 1 h | Sustained H2O2 production increased MDA at higher production rates. | Supports oxidant-driven lipid peroxidation in human cell systems. | Montserrat-Mesquida et al. (2024).

Uncertainties and inconsistencies:
The overall evidence for this KER is strong, but several uncertainties influence interpretation. First, lipid peroxidation biomarkers can be nonspecific or method-dependent. TBARS is widely used but can overestimate MDA or respond to non-lipid-derived substances; more specific methods such as HPLC, LC-MS/MS or measurement of 4-HNE and lipid hydroperoxides provide stronger evidence (Ayala et al., 2014; Yin et al., 2011). Second, oxidative stress is often inferred from antioxidant enzyme induction or glutathione perturbation rather than directly measured ROS flux. Third, lipid peroxidation depends strongly on membrane lipid composition, antioxidant status, metal availability and exposure duration, so the same oxidative-stress magnitude may not produce the same lipid peroxidation response in all systems. Finally, adaptive antioxidant responses may delay or suppress lipid peroxidation after mild oxidative stress, creating apparent temporal or dose-response discordance in some studies.

Known modulating factors:
Modulating factor | Details | Effect on the KER | Supporting evidence
Membrane lipid composition / PUFA content | Higher abundance of polyunsaturated fatty acids increases susceptibility to radical chain peroxidation. | Increases the probability and magnitude of lipid peroxidation for a given oxidative-stress level. | Ayala et al. (2014); Yin et al. (2011); Moore et al. (2023).
Antioxidant capacity | Includes glutathione, glutathione peroxidases, catalase, peroxiredoxins, vitamin E and other lipid-soluble antioxidants. | Higher antioxidant capacity buffers oxidative stress and decreases lipid peroxidation; depletion or inhibition increases sensitivity. | Halliwell and Gutteridge (2015); Sies et al. (2017); Belaid and Sbartai (2021).
Transition metals | Iron, copper and other redox-active metals catalyze radical generation and lipid peroxide decomposition. | Enhances initiation and propagation of lipid peroxidation, often lowering the threshold for the downstream KE. | Halliwell and Gutteridge (2015); Knauert and Knauer (2008); Regoli and Giuliani (2014).
Oxygen availability and hypoxia/reoxygenation | Oxygen tension and reoxygenation influence radical formation and lipid peroxide propagation. | Can increase oxidative stress and lipid peroxidation during reoxygenation or variable oxygen regimes. | Ouillon et al. (2021); Sokolova et al. (2019).
Temperature and metabolic rate | Thermal stress changes metabolism, oxygen flux and membrane properties. | May increase ROS production and alter membrane susceptibility to lipid peroxidation. | Tseng et al. (2011); Almaida-Pagán et al. (2014).
Assay method and sampling time | TBARS, MDA, 4-HNE and lipid hydroperoxide methods differ in specificity and kinetics. | Influences apparent magnitude, timing and detectability of lipid peroxidation. | Ayala et al. (2014); Yin et al. (2011).

Quantitative understanding:
Quantitative understanding of this KER is moderate. The qualitative and mechanistic relationship is well established, but a universal quantitative threshold for oxidative stress leading to lipid peroxidation cannot be defined because the response depends on lipid composition, antioxidant capacity, oxygen availability, transition metals, exposure duration, stressor chemistry and assay method (Ayala et al., 2014; Yin et al., 2011; Sies et al., 2017).

Response-response relationship:
Response-response evidence exists in specific systems. In green microalgae exposed to copper, antioxidant enzyme induction and MDA/TBARS increases occurred over the same concentration range, supporting dose concordance (Knauert and Knauer, 2008). In Daphnia magna exposed to paraquat, ROS induction occurred at lower concentrations than antioxidant enzyme and TBARS responses, suggesting that increased ROS and oxidative stress precede lipid peroxidation (Barata et al., 2005). In bivalves exposed to hydrogen peroxide, antioxidant enzyme activation occurred at lower concentrations than lipid peroxidation in digestive gland, also supporting a staged relationship (Alam et al., 2022).

Time scale:
The time scale of the linkage can range from minutes to days. Chemical initiation of lipid radicals can occur rapidly when reactive species are present, but commonly measured endpoints such as MDA, TBARS, 4-HNE or lipid hydroperoxides often become detectable over hours to days depending on exposure intensity and tissue antioxidant capacity. Quantitative prediction of lipid peroxidation from oxidative-stress measurements therefore remains system-specific and is best supported when both KEs are measured in the same biological context and time course.

Taxonomic applicability:
This KER is broadly applicable to aerobic biological systems containing oxidizable lipids. It is particularly relevant to membranes and lipid-rich tissues or compartments, including plasma membranes, mitochondrial membranes, chloroplast membranes, digestive gland, liver, nervous tissue and reproductive tissues. The relationship is expected to be conserved across taxa because it is based on fundamental redox chemistry and lipid radical chain reactions rather than on a taxon-specific receptor pathway.
The KER should be applied most confidently when both upstream oxidative stress and downstream lipid peroxidation are measured under the same exposure conditions. Applicability is strongest when oxidative stress is assessed by redox imbalance or antioxidant-response endpoints and lipid peroxidation is measured using specific markers such as MDA, 4-HNE or lipid hydroperoxides. Applicability is weaker when lipid peroxidation is inferred solely from nonspecific TBARS responses without supporting oxidative-stress biomarkers or when the exposure context is dominated by physical membrane disruption rather than redox-mediated chemistry.

References:
Alam MR, Ehiguese FO, Vitale D, Martín-Díaz ML. 2022. Oxidative stress response to hydrogen peroxide exposure of Mytilus galloprovincialis and Ruditapes philippinarum: reduced embryogenesis success and altered biochemical response of sentinel marine bivalve species. Environmental Chemistry and Ecotoxicology 4:97-105. https://doi.org/10.1016/j.enceco.2022.01.002.
Almaida-Pagán PF, Lucas-Sánchez A, Tocher DR. 2014. Changes in mitochondrial membrane composition and oxidative status during rapid growth, maturation and aging in zebrafish, Danio rerio. Biochimica et Biophysica Acta - Molecular and Cell Biology of Lipids 1841(7):1003-1011. https://doi.org/10.1016/j.bbalip.2014.04.004.
Ayala A, Munoz MF, Arguelles S. 2014. Lipid peroxidation: production, metabolism, and signaling mechanisms of malondialdehyde and 4-hydroxy-2-nonenal. Oxidative Medicine and Cellular Longevity 2014:360438. https://doi.org/10.1155/2014/360438.
Barata C, Varo I, Navarro JC, Arun S, Porte C. 2005. Antioxidant enzyme activities and lipid peroxidation in the freshwater cladoceran Daphnia magna exposed to redox cycling compounds. Comparative Biochemistry and Physiology Part C: Toxicology & Pharmacology 140(2):175-186. https://doi.org/10.1016/j.cca.2005.01.013.
Belaid C, Sbartai I. 2021. Assessing the effects of thiram to oxidative stress responses in a freshwater bioindicator cladoceran (Daphnia magna). Chemosphere 268:128808. https://doi.org/10.1016/j.chemosphere.2020.128808.
Cong B, Liu C, Wang L, Chai Y. 2020. The impact on antioxidant enzyme activity and related gene expression following adult zebrafish (Danio rerio) exposure to dimethyl phthalate. Animals 10(4):717. https://doi.org/10.3390/ani10040717.
Esperanza M, Cid A, Herrero C, Rioboo C. 2015. Acute effects of a prooxidant herbicide on the microalga Chlamydomonas reinhardtii: screening cytotoxicity and genotoxicity endpoints. Aquatic Toxicology 165:210-221. https://doi.org/10.1016/j.aquatox.2015.06.004.
Halliwell B, Gutteridge JMC. 2015. Free Radicals in Biology and Medicine. 5th ed. Oxford: Oxford University Press.
Haque MN, Eom HJ, Nam SE, Shin YK, Rhee JS. 2019. Chlorothalonil induces oxidative stress and reduces enzymatic activities of Na+/K+-ATPase and acetylcholinesterase in gill tissues of marine bivalves. PLoS ONE 14(4):e0214236. https://doi.org/10.1371/journal.pone.0214236.
Knauert S, Knauer K. 2008. The role of reactive oxygen species in copper toxicity to two freshwater green algae. Journal of Phycology 44(2):311-321. https://doi.org/10.1111/j.1529-8817.2008.00471.x.
Montserrat-Mesquida M, Ferrer MD, Pons A, Sureda A, Capó X. 2024. Effects of chronic hydrogen peroxide exposure on mitochondrial oxidative stress genes, ROS production and lipid peroxidation in HL60 cells. Mitochondrion 76:101869. https://doi.org/10.1016/j.mito.2024.101869.
Moore TD, Martin-Creuzburg D, Yampolsky LY. 2023. Diet effects on longevity, heat tolerance, lipid peroxidation and mitochondrial membrane potential in Daphnia. Oecologia 202(1):151-163. https://doi.org/10.1007/s00442-023-05382-1.
Ouillon N, Sokolov EP, Otto S, Rehder G, Sokolova IM. 2021. Effects of variable oxygen regimes on mitochondrial bioenergetics and reactive oxygen species production in a marine bivalve, Mya arenaria. Journal of Experimental Biology 224(4):jeb237156. https://doi.org/10.1242/jeb.237156.
Pan YX, Luo Z, Zhuo MQ, Wei CC, Chen GH, Song YF. 2018. Oxidative stress and mitochondrial dysfunction mediated Cd-induced hepatic lipid accumulation in zebrafish Danio rerio. Aquatic Toxicology 199:12-20. https://doi.org/10.1016/j.aquatox.2018.03.017.
Qian H, Chen W, Sun L, Jin Y, Liu W, Fu Z. 2009. Inhibitory effects of paraquat on photosynthesis and the response to oxidative stress in Chlorella vulgaris. Ecotoxicology 18(5):537-543. https://doi.org/10.1007/s10646-009-0311-8.
Regoli F, Giuliani ME. 2014. Oxidative pathways of chemical toxicity and oxidative stress biomarkers in marine organisms. Marine Environmental Research 93:106-117. https://doi.org/10.1016/j.marenvres.2013.07.006.
Schieber M, Chandel NS. 2014. ROS function in redox signaling and oxidative stress. Current Biology 24(10):R453-R462. https://doi.org/10.1016/j.cub.2014.03.034.
Sies H, Berndt C, Jones DP. 2017. Oxidative stress. Annual Review of Biochemistry 86:715-748. https://doi.org/10.1146/annurev-biochem-061516-045037.
Sokolov EP, Markert S, Hinzke T, Hirschfeld C, Becher D, Ponsuksili S, Sokolova IM. 2019. Effects of hypoxia-reoxygenation stress on mitochondrial proteome and bioenergetics of the hypoxia-tolerant marine bivalve Crassostrea gigas. Journal of Proteomics 194:99-111. https://doi.org/10.1016/j.jprot.2018.12.009.
Tseng YC, Chen RD, Lucassen M, Schmidt MM, Dringen R, Abele D, Hwang PP. 2011. Exploring uncoupling proteins and antioxidant mechanisms under acute cold exposure in brains of fish. PLoS ONE 6(3):e18180. https://doi.org/10.1371/journal.pone.0018180.
Yin H, Xu L, Porter NA. 2011. Free radical lipid peroxidation: mechanisms and analysis. Chemical Reviews 111(10):5944-5972. https://doi.org/10.1021/cr200084z.